ZNF652: pathway-derived functional interactions
Reactome functional interaction network. Organism: Homo sapiens.

- ZNF652 is acted on by [expression control] EGR1, NRF1.